Ortholog: neamine transaminase / neomycin C transaminase
KEGG ortholog K20567
Symbol: neoN
EC: 2.6.1.93, 2.6.1.95

[Reactions catalysed]
* Neamine + 2-Oxoglutarate <=> 6'-Dehydro-6'-oxoparomamine + L-Glutamate (R08897)
* Neomycin C + 2-Oxoglutarate <=> 6'''-Deamino-6'''-oxoneomycin C + L-Glutamate (R08903)

[Pathways]
* Neomycin, kanamycin and gentamicin biosynthesis (map00524)
* Biosynthesis of secondary metabolites (map01110)

[Functional classification]
* Enzymes > 2. Transferases > 2.6  Transferring nitrogenous groups > 2.6.1  Transaminases > 2.6.1.93  neamine transaminase
* Enzymes > 2. Transferases > 2.6  Transferring nitrogenous groups > 2.6.1  Transaminases > 2.6.1.95  neomycin C transaminase

[Cross-references]
* COG: COG0001

[References]
* Kudo F et al. Biosynthesis of 2-deoxystreptamine by three crucial enzymes in Streptomyces fradiae NBRC 12773. J Antibiot (Tokyo) 58:766-74 (2005) doi:10.1038/ja.2005.104
* Huang F et al. Elaboration of neosamine rings in the biosynthesis of neomycin and butirosin. Chembiochem 8:283-8 (2007) doi:10.1002/cbic.200600371
